# rluC

Organism: Escherichia coli K-12 MG1655
Source: RegulonDB 14.5
Location: 1144940-1145899, forward strand
Promoter sequences: the transcription start is the capital letter

Genes in order:
1. rluC (b1086): 23S rRNA pseudouridine955/2504/2580 synthase

Transcription units:
- rluC; repressed by ppGpp. Weak evidence.
